Relations of Homo sapiens ACTN1 in PhosphoSitePlus, through Pathway Commons

ACTN1 has its phosphorylation controlled by PTK2 [PMID 11369769, 16291744, 20940419, 21983960, 23454549, 27184836].